# Paratose
KEGG compound C21055
Also called: 3,6-Dideoxy-D-ribo-hexopyranose

## Properties
* Formula: C6H12O4
* Exact mass: 148.0736
* Mol weight: 148.16

## Classification
* Nucleotide sugars [br08020.html] > Monosaccharides vs nucleotides

## Cross-references
* PubChem: 254816280
* PDB-CCD: PZU[PDBj]
